Reactions and enzymes of one metabolic pathway
- lactaldehyde reductase (EC 1.1.1.77) [Escherichia coli K-12 fucO]: (S)-propane-1,2-diol + NAD+ = (S)-lactaldehyde + NADH
   note: natural substrates
   ids: KEGG R02258; MetaCyc LACTALDREDUCT-RXN; BRENDA BS188642
Gene names in square brackets are Swiss-Prot proteins with that EC number.

Pathway: L-lactaldehyde degradation (anaerobic) (MetaCyc pathway; reactions matched in BKMS-react)